Asparagine degradation I

Organism: Oryza sativa
Source: Plant Reactome R-OSA-1119393; GO: obsolete L-asparagine catabolic process via L-aspartate (GO:0033345)

Asparagine, a major nitrogen transport and storage compound is metabolized via asparaginase as depicted here or via asparagine aminotransferase. The released ammonia is reassimilated and utilized for synthesis of other nitrogen containing compounds.
Data source: RiceCyc

Part of: Amino acid catabolism

Steps, following the curated links (steps without a link are placed after those that make their inputs):

Step 1: Asparaginase
Inputs: H2O + L-Asn
Outputs: L-Asp + NH3
Location: cytosol
Catalyst: asparaginase, asparaginase activity (EC 3.5.1.1)
Where:
  L-Asn = L-asparagine zwitterion
  L-Asp = L-aspartate(1-)
  asparaginase = any of L-asparaginase 4 precursor (LOC_OS04G58600.1), L-asparaginase precursor protein (LOC_OS04G46370.1) (Os04g0549300), asparaginase (LOC_Os03g40070) (Os03g0597600), asparaginase (LOC_Os04g55710) (Os04g0650700)
Followed by: step 2
Leads on, in another pathway, to: Aspartate aminotransferase (in Aspartate biosynthesis I); Conversion of L-Glu to L-Asp (in Asparagine biosynthesis)

Step 2: Aspartate aminotransferase
Inputs: L-Asp + 2OG
Outputs: L-Glu + OA
Location: cytosol
Catalyst: aspartate transaminase, L-aspartate:2-oxoglutarate transaminase activity (EC 2.6.1.1)
aspartate transaminase catalyzes the reversible conversion of L-aspartate to oxaloacetate
Where:
  2OG = 2-oxoglutarate(2-)
  L-Glu = L-glutamate(1-)
  OA = oxaloacetate(2-)
  aspartate transaminase = any of aspartate transaminase (LOC_OS02G14110) (Os02g0236000), aspartate transaminase (LOC_OS02G55420) (Os02g0797500), aspartate aminotransferase (LOC_OS01G55540) (Os01g0760600), aspartate transaminase (Os06g0548000), aminotransferase (LOC_Os01g65090) (Os01g0871300)

Step 3: Phosphoenolpyruvate carboxykinase (GTP)
Inputs: GTP + OA
Outputs: CO2 + GDP + PEP
Location: cytosol
Where:
  PEP = phosphonatoenolpyruvate
Follows, from another pathway: Aspartate aminotransferase (in Aspartate biosynthesis I)

Members (9): LOC_Os04g58600, Os01g0760600, Os01g0871300, Os02g0236000, Os02g0797500, Os03g0597600, Os04g0549300, Os04g0650700, Os06g0548000